Pathway figure: Prefrontal cortex regulates sensory filtering through a basal ganglia-to-thalamus pathway
Paper: Prefrontal cortex regulates sensory filtering through a basal ganglia-to-thalamus pathway. Miho Nakajima, et al. Neuron. ;103(3):445-458.e10. PMC6886709, F3

Caption: A. Strategy for identifying inputs into both visTRN and audTRN using monosynaptic rabies, similar to . Common inputs to visTRN and audTRN would be labeled as yellow.B. (Left) Examples of confocal images showing EGFP labelled inputs to visTRN (visGP, top) and mCherry labelled inputs to audTRN (audGP, bottom) in caudal GP. (Right) Cartoon of a brain section indicating the location of GP (top), showing minimal overlap.C. Schematic of multi-electrode drive targeting the PFC along with optogenetic tagging of PFCaudStriatum neurons.D. Percentage of retrograde optogenetically-tagged neurons (PFCaudStriatum) showing peaks for each trial type. Unlike PFCvisStriatum neurons, PFCaudStriatum neurons showed peaks in both trial types (N = 2 mice per condition, n = 104 neurons; pairwise binomial test).E. Poisson naïve bayes classifier based on PFCaudStriatum neuronal spike rates (50msec bins) reflects encoding of both cues, albeit to different degrees. Responses to each cue type were compared against jittered spike times (±0–250msec jitter), shaded regions indicate 95% confidence intervals (N = 2 mice, n = 104 neurons).F. Boxplots of the bootstrapped distribution of average decoding accuracy (60% cells included per decoding run). The attend to vision cue is more strongly encoded across this population than the attend to audition cue, although both are consistently encoded above chance (N = 2 mice, n = 104 neurons; *p<0.05, pairwise sign-rank test; +++ p<0.001, vs baseline).G. Cartoon of experimental preparation used to suppress PFC projections to audStriatum (top). Confocal image showing robust labelling of PFC terminals in audStriatum (bottom).H. Suppression of PFC terminals in the audStriatum significantly disrupted performance on both trial types (N = 5 mice, n = 20 sessions; +++ p<0.001, vs baseline)I. Schematic of multi-electrode drive targeting the MGBv. (Inset) Example waveforms of RS neurons from MGBv recording.J. Response of a MGBv neuron recording in the task. Auditory stimuli (up or down sweep; 100msec duration) were presented at 0.5s. Note that the neuron shows stronger and more selective response to down sweep sound in the attend to audition cueing condition (bottom) compared with attend to vision condition (top). (PSTH y-axis scale bar: 1 Zscore).K. Change in firing rate of evoked responses to target stimuli between trial types (Preferred-NonPreferred). MGBv neurons showed a reduction in evoked responses to auditory stimuli in attend to vision trials that was similar in magnitude to the one in LGNd responses for the opposite trial type.L. Poisson naïve bayes classifier based on MGBv neuronal spiking (50msec bins) evoked by up- or down-sweep auditory target stimuli. Target sounds were more easily classified during attend to audition trials compared to attend to vision trials. Boxplots of the bootstrapped distribution of average classification accuracy (60% cells included per decoding run). (N = 2 mice, n = 693 neurons; *p<0.001, pairwise sign-rank test;).Boxplots: median (line), quartiles (box), 95% confidence interval (whiskers)See also .
